# 3,4-Dichloro-N-[(1R,2R)-2-(dimethylamino)cyclohexyl]-N-methylbenzamide
KEGG compound C22730
Also called: U-47700

Properties:
- Formula: C16H22Cl2N2O
- Exact mass: 328.1109
- Mol weight: 329.26

Classification:
- Narcotics and psychotropics in Japan [br08308.html] > Narcotics by Cabinet Order Article 1 (163 substances)

Cross-references:
- CAS: 82657-23-6
- PubChem: 497620085
